# Scapuloperoneal Form of Spinal Muscular Atrophy
Organism: Homo sapiens
Source: DisGeNet, disease

Members (2):
SMN1, TRPV4